MNXR195468: Isopentenyl-diphosphate synthase

Reaction: 1-hydroxy-2-methyl-2-(E)-butenyl 4-diphosphate + NADPH = NADP(+) + isopentenyl diphosphate + H2O
Mass and charge balanced.
Compounds:
- 1-hydroxy-2-methyl-2-(E)-butenyl 4-diphosphate (MNXM1370497; biggM:h2mb4p), C5H10O8P2, charge -2, SMILES CC(=CCOP(=O)([O-])OP(=O)([O-])O)CO
- NADPH (MNXM738702; chebi:57783), C21H26N7O17P3, charge -4, SMILES NC(=O)C1=CN([C@@H]2O[C@H](COP(=O)([O-])OP(=O)([O-])OC[C@H]3O[C@@H](N4C=NC5=C4N=CN=C5N)[C@H](OP(=O)([O-])[O-])[C@@H]3O)[C@@H](O)[C@H]2O)C=CC1
- NADP(+) (MNXM5; chebi:58349), C21H25N7O17P3, charge -3, SMILES NC(=O)C1=CC=C[N+]([C@@H]2O[C@H](COP(=O)([O-])OP(=O)([O-])OC[C@H]3O[C@@H](N4C=NC5=C4N=CN=C5N)[C@H](OP(=O)([O-])[O-])[C@@H]3O)[C@@H](O)[C@H]2O)=C1
- isopentenyl diphosphate (MNXM83; chebi:128769), C5H9O7P2, charge -3, SMILES C=C(C)CCOP(=O)([O-])OP(=O)([O-])[O-]
- H2O (WATER; mnx:WATER), H2O, charge 0, SMILES [H]O[H]
EC numbers: 1.17.1.2 (Transferred entry: 1.17.7.4)

The same reaction in each source database:
- BiGG IDS1 (Isopentenyl-diphosphate synthase): H2O H2O + Isopentenyl diphosphate + Nicotinamide adenine dinucleotide phosphate = H+ + 1-hydroxy-2-methyl-2-(E)-butenyl 4-diphosphate + Nicotinamide adenine dinucleotide phosphate - reduced
- BiGG IPDPS_syn (1-hydroxy-2-methyl-2-(E)-butenyl 4-diphosphate reductase (ipdp)): H2O H2O + Isopentenyl diphosphate + Nicotinamide adenine dinucleotide phosphate = H+ + 1-hydroxy-2-methyl-2-(E)-butenyl 4-diphosphate + Nicotinamide adenine dinucleotide phosphate - reduced
- VMH IPDPS2: Nicotinamide adenine dinucleotide phosphate - reduced + h + 1-hydroxy-2-methyl-2-(E)-butenyl 4-diphosphate => Water + Nicotinamide adenine dinucleotide phosphate + Isopentenyl diphosphate
